EC 3.1.1.4: phospholipase A2 (BRENDA) (part 14 of 22)
Reaction: phosphatidylcholine + H2O = 1-acylglycerophosphocholine + a carboxylate

Protein in Bothrops jararacussu: studied in [Ketelhut 2003, Bonfim 2001, Ward 2001, Murakami 2005, Souza 2008, de Alvarenga 2011]; isoenzymes BthTX-I, BthTX-II [Cecchini 2004]; isozyme Bj-V [Bonfim 2006]; P45881 [Correa 2008]
Reaction and mechanism in Bothrops jararacussu: phosphatidylcholine + H2O = 1-acylglycerophosphocholine + a carboxylate (Ca2+-independent catalytic mechanism, overview) [Correa 2008]
Natural substrates and products in Bothrops jararacussu: SIIISPIIA, SIIISPIIB and SIIISPIIIA show significant anticoagulant activity but no indirect haemolytic activity. SIIISPIIIB shows no anticoagulant activity but presents indirect haemolytic activity. With the exception of SIIISPIIB, which inhibits platelet aggregation, all the others are capable of inducing edema [Ketelhut 2003]; damages membranes by a noncatalytic Ca2+-independent mechanism [Ward 2001]; the enzyme is a component of the venom and causes cytotoxic lesions in murine skeletal muscle C2C12 myoblasts and myotubes, overview [Bonfim 2006]
Substrates and products in Bothrops jararacussu: 4-nitro-3-(octanoyloxy)benzoic acid + H2O -> 3-hydroxy-4-nitrobenzoate + octanoate (synthetic substrate) [Bonfim 2001]; enzyme is a D49K variant and lacks hydrolytic activity [Ward 2001]; 1-hexadecanoyl-2-(10-(1-pyrene)decanoyl)-sn-glycero-3-phosphoglycerol + H2O -> 1-hexadecanoyl-sn-glycero-3-phosphoglycerol + 10-(1-pyrene)decanoic acid [Souza 2008]; 4-nitro-3-octanoyloxy-benzoic acid + H2O -> ? [Souza 2008]; (3E)-3-[(3aS,7aS)-3-methyl-2-oxo-6-(propan-2-ylidene)hexahydro-1-benzofuran-7(4H)-ylidene]propanoic acid + H2O -> ? [de Alvarenga 2011]; (3R,3aS,5aS,8bR)-3,5a,5b-trimethyl-3a,4,5,5a,5b,8b-hexahydro-2H-cyclopenta[2,3]cyclopropa[1,2-g]benzofuran-2,6(3H)-dione + H2O -> ? [de Alvarenga 2011]; (3R,3aS,5aS,9bR)-3,5a,9-trimethyl-3a,4,5,5a-tetrahydronaphtho[1,2-b]furan-2,8(3H,9bH)-dione + H2O -> ? [de Alvarenga 2011]; (3R,3aS,6R,8S,9bS)-6,8-dihydroxy-3,6,9-trimethyl-3,3a,4,5,6,6a,7,8-octahydroazuleno[4,5-b]furan-2(9bH)-one + H2O -> ? [de Alvarenga 2011]; (3R,3aS,6R,8S,9bS)-8-hydroxy-3,6,9-trimethyl-2-oxo-2,3,3a,4,5,6,6a,7,8,9b-decahydroazuleno[4,5-b]furan-6-yl acetate + H2O -> ? [de Alvarenga 2011]; (3R,3aS,6R,9bS)-3,6,9-trimethyl-2,8-dioxo-2,3,3a,4,5,6,6a,7,8,9b-decahydroazuleno[4,5-b]furan-6-yl acetate + H2O -> ? [de Alvarenga 2011]; (3R,3aS,6R,9bS)-6-hydroxy-3,6,9-trimethyl-3a,4,5,6,6a,7-hexahydroazuleno[4,5-b]furan-2,8(3H,9bH)-dione + H2O -> ? [de Alvarenga 2011]; (3S)-5a-(1-bromo-1-methylethyl)-3-methyl-3,3a,5,5a,8,9b-hexahydro-4H-furo[2,3-f]chromene-2,7-dione + H2O -> ? [de Alvarenga 2011]; 1-hexadecanoyl-2-(10-pyrenedecanoyl)-sn-glycero-3-phosphoglycerol + H2O -> 1-hexadecanoyl-glycero-3-phosphoethanolamine + 10-pyrenedecanoate [de Alvarenga 2011]
Metals and ions in Bothrops jararacussu: Ca2+ (requirement, optimal concentration: 10 mM) [Bonfim 2001]; Mg2+ (10 mM Mg2+ increases the activity slightly in the presence of 1 mM Ca2+) [Bonfim 2001]; Mn2+ (10 mM Mn2+ increases the activity slightly in the presence of 1 mM Ca2+) [Bonfim 2001]; Ca2+ (required at 10 mM for full activity) [Bonfim 2006]; Cu2+ (at 10 mM, diminishes activation in presence of 1 mM Ca2+, slight activation in absence of Ca2+) [Bonfim 2006]; Mg2+ (at 10 mM, diminishes activation in presence of 1 mM Ca2+, poor activation in absence of Ca2+) [Bonfim 2006]; Mn2+ (activates at 10 mM in presence of 1 mM Ca2+) [Bonfim 2006]; the enzyme is Ca2+-independent [Correa 2008]; Ca2+ [Souza 2008]
Inhibitors (-) in Bothrops jararacussu: 4-bromophenacyl bromide (suppresses anticoagulant activity, indirect haemolytic activity and inhibition of platelet aggregation, does not inhibit the induction of edema) [Ketelhut 2003]; crotapotin [Bonfim 2001]; Cu2+ (10 mM) [Bonfim 2001]; Zn2+ (10 mM) [Bonfim 2001]; crotapotin (PLA2-like protein from Crotalus durissus terrificus snake venom, 23% inhibition of the edema induced by isoenzyme BthTX-I on the mouse paw, 27% inhibition of the edema induced by isoenzyme BthTX-II. Reduction of their membrane damaging activity, very little inhibition of catalytic enzyme activity) [Cecchini 2004]; Cdcas F3 (a crotapotin) [Bonfim 2006]; Cdcas F4 (a crotapotin) [Bonfim 2006]; Cdcoll F3 (a crotapotin) [Bonfim 2006]; Cdcoll F4 (a crotapotin) [Bonfim 2006]; Cdt F7 (a crotapotin) [Bonfim 2006]; Cu2+ (at 10 mM, diminishes activation in presence of 1 mM Ca2+, slight activation in absence of Ca2+) [Bonfim 2006]; Mg2+ (at 10 mM, diminishes activation in presence of 1 mM Ca2+, poor activation in absence of Ca2+) [Bonfim 2006]; Zn2+ (at 10 mM, diminishes activation in presence of 1 mM Ca2+, no activation in absence of Ca2+) [Bonfim 2006]; koninginin E (KonE, isolated from Trichoderma koningii, inhibits edema-inducing, myotoxic and enzymatic activities of PLA2. Action mode in comparison to vitmain E inhibition) [Souza 2008]; koninginin F (KonF, isolated from Trichoderma koningii, inhibits edema-inducing, myotoxic and enzymatic activities of PLA2. Action mode in comparison to vitmain E inhibition) [Souza 2008]; no inhibition by koninginin A, KonA, isolated from Trichoderma koningii [Souza 2008]; (3E)-3-[(3aS,7aS)-3-methyl-2-oxo-6-(propan-2-ylidene)hexahydro-1-benzofuran-7(4H)-ylidene]propanoic acid (non-competitive inhibition) [de Alvarenga 2011]; (3R,3aS,5aS,8bR)-3,5a,5b-trimethyl-3a,4,5,5a,5b,8b-hexahydro-2H-cyclopenta[2,3]cyclopropa[1,2-g]benzofuran-2,6(3H)-dione (non-competitive inhibition) [de Alvarenga 2011]; (3R,3aS,5aS,9bR)-3,5a,9-trimethyl-3a,4,5,5a-tetrahydronaphtho[1,2-b]furan-2,8(3H,9bH)-dione (non-competitive inhibition) [de Alvarenga 2011]; (3R,3aS,6R,8S,9bS)-6,8-dihydroxy-3,6,9-trimethyl-3,3a,4,5,6,6a,7,8-octahydroazuleno[4,5-b]furan-2(9bH)-one (non-competitive inhibition) [de Alvarenga 2011]; (3R,3aS,6R,8S,9bS)-8-hydroxy-3,6,9-trimethyl-2-oxo-2,3,3a,4,5,6,6a,7,8,9b-decahydroazuleno[4,5-b]furan-6-yl acetate [de Alvarenga 2011]; (3R,3aS,6R,9bS)-3,6,9-trimethyl-2,8-dioxo-2,3,3a,4,5,6,6a,7,8,9b-decahydroazuleno[4,5-b]furan-6-yl acetate [de Alvarenga 2011]
Inhibitors (-) in Bothrops jararacussu: (3R,3aS,6R,9bS)-6-hydroxy-3,6,9-trimethyl-3a,4,5,6,6a,7-hexahydroazuleno[4,5-b]furan-2,8(3H,9bH)-dione [de Alvarenga 2011]; (3S)-5a-(1-bromo-1-methylethyl)-3-methyl-3,3a,5,5a,8,9b-hexahydro-4H-furo[2,3-f]chromene-2,7-dione (non-competitive inhibition) [de Alvarenga 2011]
Ki in Bothrops jararacussu: 0.000075 mM for (3R,3aS,5aS,9bR)-3,5a,9-trimethyl-3a,4,5,5a-tetrahydronaphtho[1,2-b]furan-2,8(3H,9bH)-dione (0.027 mM bovine serum albumin, 50 mM KCl, 1 mM CaCl2, 50 mM Tris- HCl, pH 8.0, temperature not specified in the publication) [de Alvarenga 2011]; 0.000075 mM for (3R,3aS,5aS,8bR)-3,5a,5b-trimethyl-3a,4,5,5a,5b,8b-hexahydro-2H-cyclopenta[2,3]cyclopropa[1,2-g]benzofuran-2,6(3H)-dione (0.027 mM bovine serum albumin, 50 mM KCl, 1 mM CaCl2, 50 mM Tris- HCl, pH 8.0, temperature not specified in the publication) [de Alvarenga 2011]; 0.000833 mM for (3S)-5a-(1-bromo-1-methylethyl)-3-methyl-3,3a,5,5a,8,9b-hexahydro-4H-furo[2,3-f]chromene-2,7-dione (0.027 mM bovine serum albumin, 50 mM KCl, 1 mM CaCl2, 50 mM Tris-HCl, pH 8.0, temperature not specified in the publication) [de Alvarenga 2011]; 0.000887 mM for (3E)-3-[(3aS,7aS)-3-methyl-2-oxo-6-(propan-2-ylidene)hexahydro-1-benzofuran-7(4H)-ylidene]propanoic acid (0.027 mM bovine serum albumin, 50 mM KCl, 1 mM CaCl2, 50 mM Tris- HCl, pH 8.0, temperature not specified in the publication) [de Alvarenga 2011]; 0.007913 mM for (3R,3aS,6R,9bS)-6-hydroxy-3,6,9-trimethyl-3a,4,5,6,6a,7-hexahydroazuleno[4,5-b]furan-2,8(3H,9bH)-dione (0.027 mM bovine serum albumin, 50 mM KCl, 1 mM CaCl2, 50 mM Tris- HCl, pH 8.0, temperature not specified in the publication) [de Alvarenga 2011]; 0.008834 mM for (3R,3aS,6R,8S,9bS)-8-hydroxy-3,6,9-trimethyl-2-oxo-2,3,3a,4,5,6,6a,7,8,9b-decahydroazuleno[4,5-b]furan-6-yl acetate (0.027 mM bovine serum albumin, 50 mM KCl, 1 mM CaCl2, 50 mM Tris- HCl, pH 8.0, temperature not specified in the publication) [de Alvarenga 2011]; 0.00924 mM for (3R,3aS,6R,9bS)-3,6,9-trimethyl-2,8-dioxo-2,3,3a,4,5,6,6a,7,8,9b-decahydroazuleno[4,5-b]furan-6-yl acetate (0.027 mM bovine serum albumin, 50 mM KCl, 1 mM CaCl2, 50 mM Tris- HCl, pH 8.0, temperature not specified in the publication) [de Alvarenga 2011]; 7.622 mM for (3R,3aS,6R,8S,9bS)-6,8-dihydroxy-3,6,9-trimethyl-3,3a,4,5,6,6a,7,8-octahydroazuleno[4,5-b]furan-2(9bH)-one (0.027 mM bovine serum albumin, 50 mM KCl, 1 mM CaCl2, 50 mM Tris- HCl, pH 8.0, temperature not specified in the publication) [de Alvarenga 2011]
KM in Bothrops jararacussu: 1.7 mM for 4-nitro-3-(octanoyloxy)benzoic acid (pH 8, 37°C) [Bonfim 2001]; 0.734 mM for (3R,3aS,5aS,9bR)-3,5a,9-trimethyl-3a,4,5,5a-tetrahydronaphtho[1,2-b]furan-2,8(3H,9bH)-dione (0.027 mM bovine serum albumin, 50 mM KCl, 1 mM CaCl2, 50 mM Tris- HCl, pH 8.0, temperature not specified in the publication) [de Alvarenga 2011]; 0.738 mM for (3R,3aS,6R,8S,9bS)-8-hydroxy-3,6,9-trimethyl-2-oxo-2,3,3a,4,5,6,6a,7,8,9b-decahydroazuleno[4,5-b]furan-6-yl acetate (0.027 mM bovine serum albumin, 50 mM KCl, 1 mM CaCl2, 50 mM Tris- HCl, pH 8.0, temperature not specified in the publication) [de Alvarenga 2011]; 0.738 mM for (3S)-5a-(1-bromo-1-methylethyl)-3-methyl-3,3a,5,5a,8,9b-hexahydro-4H-furo[2,3-f]chromene-2,7-dione (0.027 mM bovine serum albumin,50 mM KCl, 1 mM CaCl2, 50 mM Tris-HCl, pH 8.0, temperature not specified in the publication) [de Alvarenga 2011]; 0.742 mM for (3E)-3-[(3aS,7aS)-3-methyl-2-oxo-6-(propan-2-ylidene)hexahydro-1-benzofuran-7(4H)-ylidene]propanoic acid (0.027 mM bovine serum albumin, 50 mM KCl, 1 mM CaCl2, 50 mM Tris- HCl, pH 8.0, temperature not specified in the publication) [de Alvarenga 2011]; 0.742 mM for (3R,3aS,6R,9bS)-3,6,9-trimethyl-2,8-dioxo-2,3,3a,4,5,6,6a,7,8,9b-decahydroazuleno[4,5-b]furan-6-yl acetate (0.027 mM bovine serum albumin, 50 mM KCl, 1 mM CaCl2, 50 mM Tris- HCl, pH 8.0, temperature not specified in the publication) [de Alvarenga 2011]; 0.744 mM for (3R,3aS,6R,8S,9bS)-6,8-dihydroxy-3,6,9-trimethyl-3,3a,4,5,6,6a,7,8-octahydroazuleno[4,5-b]furan-2(9bH)-one (0.027 mM bovine serum albumin, 50 mM KCl, 1 mM CaCl2, 50 mM Tris- HCl, pH 8.0, temperature not specified in the publication) [de Alvarenga 2011]; 0.744 mM for (3R,3aS,6R,9bS)-6-hydroxy-3,6,9-trimethyl-3a,4,5,6,6a,7-hexahydroazuleno[4,5-b]furan-2,8(3H,9bH)-dione (0.027 mM bovine serum albumin, 50 mM KCl, 1 mM CaCl2, 50 mM Tris- HCl, pH 8.0, temperature not specified in the publication) [de Alvarenga 2011]; 0.746 mM for (3R,3aS,5aS,8bR)-3,5a,5b-trimethyl-3a,4,5,5a,5b,8b-hexahydro-2H-cyclopenta[2,3]cyclopropa[1,2-g]benzofuran-2,6(3H)-dione (0.027 mM bovine serum albumin, 50 mM KCl, 1 mM CaCl2, 50 mM Tris- HCl, pH 8.0, temperature not specified in the publication) [de Alvarenga 2011]
Specific activity in Bothrops jararacussu: 97 µmol/min/mg (isoform SIIISPIIIB) [Ketelhut 2003]; 270 µmol/min/mg (isoform SIIISPIIIA) [Ketelhut 2003]; 279 µmol/min/mg (isoform SIIISPIIB) [Ketelhut 2003]; 290 µmol/min/mg (isoform SIIISPIIA) [Ketelhut 2003]
Localisation in Bothrops jararacussu: extracellular [Bonfim 2006, Correa 2008, Souza 2008]
Source tissue in Bothrops jararacussu: venom [Ketelhut 2003, Bonfim 2001, Ward 2001, Murakami 2005, Bonfim 2006, Correa 2008, Souza 2008, de Alvarenga 2011]
Subunits in Bothrops jararacussu: multimer (enzyme forms multimeric complexes of 30000 Da, 45000 Da and 60000 Da) [Bonfim 2001]; dimer (SDS-PAGE) [Ward 2001]; dimer (2 * 14039.5, isozyme Bj-V, mass spectrometry and native PAGE) [Bonfim 2006]; dimer (dimeric structure with seven disulfide bridges in each monomer, quaternary structure of BthTX-II, structure comparisons, overview) [Correa 2008]
Molecular weight in Bothrops jararacussu: 15000 Da (SDS-PAGE) [Bonfim 2001]; 30000 Da (SDS-PAGE) [Bonfim 2001]
pH optimum in Bothrops jararacussu: 8.2 [Bonfim 2001]; 8.4 [Bonfim 2006]; 8 (assay at) [Souza 2008]
Temperature optimum in Bothrops jararacussu: 35-45 °C [Bonfim 2001]; 35-40 °C [Bonfim 2006]; 37 °C (assay at) [Souza 2008]
pI in Bothrops jararacussu: 5.3 (isoelectric focusing, pH gradient 5-8.5) [Ketelhut 2003]
Crystal structure in Bothrops jararacussu: hanging drop vapor diffusion method [Ketelhut 2003]; with and without Ca2+ bound. In the Ca2+ bound state, Ca2+ ions are penta-coordinated by a distorted pyramidal cage of oxygen and nitrogen atoms. In the absence of Ca2+, a water molecule occupies the position and the side chain of D49 and the calcium-binding loop adopt a different conformation [Murakami 2005]; lyophilized Asp49-PLA2, mixing of 0.001 ml of solution containing 12 mg/ml of protein with 0.001 ml of precipitant solution containing 20% v/v 2-propanol, 13% w/v PEG 4000, and 0.1 M sodium citrate, pH 5.6, hanging drop vapor diffusion method, 2 months, 18°C, X-ray diffraction structure determination and analysis at 2.19 A resolution, molecular replacement [Correa 2008]
Cloning in Bothrops jararacussu: expressed in Escherichia coli [Ward 2001]
Purification in Bothrops jararacussu: 4 isoforms: SIIISPIIA, SIIISPIIB, SIIISPIIIA, SIIISPIIIB [Ketelhut 2003]; enzyme from venom by gel filtration and ion exchange chromatography [Correa 2008]; Sephadex G-75 gel filtration and cation-exchange chromatography [de Alvarenga 2011]
Names used in Bothrops jararacussu: BthTX [Bonfim 2001]; Bothropstoxin-I [Ward 2001]; BthTX-1 [Ward 2001]; BthTX-I [Cecchini 2004]; BthTX-II [Cecchini 2004, Correa 2008]; Bj-V [Bonfim 2006]; PLA2 [Bonfim 2006, Souza 2008, de Alvarenga 2011]; Asp49-PLA2 [Correa 2008]; myotoxic Asp49-phospholipase A2 [Correa 2008]; a group IIB isozyme [Souza 2008]

Protein in Apis mellifera: studied in [Ghomashchi 1991, Cottrell 1981, Rose 2006, Burke 2009a, Burke 2009c, Jackman 2010]; P00630 (bee) [Valentin 2000]; P00630 [Pande 2006, Madsen 2011, Ng 2017, Ye 2016]; P00630 (precursor) [Quiros 2007]
Natural substrates and products in Apis mellifera: 1,2-diacyl-sn-glycero-3-phosphatide + H2O -> ? [Cottrell 1981]; phospholipids + H2O -> ? (allergenic) [Cottrell 1981]; the phospholipase A2 superfamily consists of many different groups of enzymes that catalyze the hydrolysis of the sn-2 ester bond in a variety of different phospholipids, products of the hydrolysis of the sn-2 ester bond of phospholipid are a free fatty acid and lysophospholipid [Burke 2009a]
Substrates and products in Apis mellifera: 1,2-dimyristol-sn-glycero-phosphomethanol lithium salt + H2O -> myristic acid + 1-myristoyl-sn-glycerophosphomethanol [Ghomashchi 1991]; 1,2-diacyl-sn-glycero-3-phosphatide + H2O -> 1-acyl-sn-glycero-3-phosphatide + fatty acid [Cottrell 1981]; 1,2-dihexanoyl-sn-glycero-3-phosphocholine + H2O -> 1-hexanoyl-sn-glycero-3-phosphocholine + hexanoate [Cottrell 1981]; 1,2-dilauroyl-sn-glycero-3-phosphocholine + H2O -> 1-lauroyl-sn-glycero-3-phosphocholine + laureate [Cottrell 1981]; 1,2-dimyristoyl-sn-phosphatidylcholine + H2O -> 1-myristoyl-phosphorylcholine + myristic acid [Cottrell 1981]; 1,2-dipalmitoyl-phosphatidylcholine + H2O -> 1-palmitoyl-glycerophosphorylcholine + palmitic acid [Cottrell 1981]; 1-oleoyl-2-isolauroyl phosphatidylethanolamine + H2O -> 1-oleoyl phosphatidylethanolamine + isolauric acid [Cottrell 1981]; phosphatidylcholine + H2O -> 1-acylglycerophosphocholine + fatty acid [Cottrell 1981]; phosphatidylglycerol + H2O -> 1-acylglycerol + fatty acid [Cottrell 1981]; DBPA + H2O -> ? (fluorogenic Dabcyl- and BODIPY-containing phospholipd-analogue) [Rose 2006]; DBPC + H2O -> ? (fluorogenic Dabcyl- and BODIPY-containing phospholipd-analogue) [Rose 2006]; DBPE + H2O -> ? (fluorogenic Dabcyl- and BODIPY-containing phospholipd-analogue) [Rose 2006]; DBPG + H2O -> ? (fluorogenic Dabcyl- and BODIPY-containing phospholipd-analogue) [Rose 2006]; preference of substrates in decreasing order: phosphatidylcholines, phosphatidylglycerols, phosphatidylethanolamines, phosphatidic acids [Rose 2006]; 1,2-bis-(10-pyrenedecanoyl)-sn-glycero-3-phosphocholine + H2O -> 1-(10-pyrenedecanoyl)-glycero-3-phosphocholine + 10-pyrenedecanoate [Pande 2006]; 1,2-dipalmitoyl-sn-glycero-3-phosphocholine + H2O -> 1-palmitoyl-sn-glycero-3-phosphorylcholine + palmitate [Pande 2006]; 1,2-dipalmitoyl-sn-glycero-3-phosphoglycerol + H2O -> 1-palmitoyl-sn-glycero-3-phosphorylglycerol + palmitate [Pande 2006]; 1-palmitoyl-2-oleoyl-sn-glycero-3-phosphocholine + H2O -> 1-palmitoyl-sn-glycero-3-phosphocholine + oleate [Pande 2006]; 1-palmitoyl-2-oleoyl-sn-glycero-3-phosphoglycerol + H2O -> 1-palmitoyl-sn-glycero-3-phosphorylglycerol + oleate [Pande 2006]; 1-palmitoyl-2-stearoyl-dibromo-sn-glycero-3-phosphocholine + H2O -> ? [Pande 2006]; similar activity to phospholipids with different fatty acids in the sn-2 position, but with different preferences for the charge on the lipid surface [Burke 2009c]; PLA2 shows low enzymatic activity toward positively charged vesicles due to a long lag period. PLA2 demonstrates a high degree of enzymatic activity toward negatively charged 1,2-dioleoyl-sn-glycero-3-phosphatidylcholine and 1,2-dioleoyl-sn-glycero-3-phosphatidylcholine/1,2-dioleoyl-sn-glycero-3-phosphatidylserine vesicles. Vesicle size distribution of zwitterionic 1,2-dioleoyl-sn-glycero-3-phosphatidylcholine changes faster than that of 1,2-dioleoyl-sn-glycero-3-phosphatidylcholine/1,2-dioleoyl-sn-glycero-3-phosphatidylserine 90:10 [Jackman 2010]
Substrates and products in Apis mellifera: (2'R,2S)-2,3-dihydroxypropyl 2'-octadecanoyloxy-5'-hexadecyloxy-5'-oxopentan-1'-yl phosphate + H2O -> ? [Madsen 2011]; (2S,2'S,3R)-2,3-dihydroxypropyl 2',3'-octadecanoyloxy-nonadecyl phosphate + H2O -> ? [Madsen 2011]; (2S,2'S,3S)-2,3-dihydroxypropyl 2',3'-octadecanoyloxy-nonadecyl phosphate + H2O -> ? [Madsen 2011]; (R)-1,2-dipalmitoyl-glycero-3-phosphocholine + H2O -> ? [Madsen 2011]; (R)-1,2-dipalmitoyl-glycero-3-phosphoglycerol + H2O -> ? [Madsen 2011]; (R)-1-O-hexadecyl-2-palmitoyl-sn-glycero-3-phoshocholine + H2O -> ? [Madsen 2011]
Metals and ions in Apis mellifera: Ca2+ [Ghomashchi 1991, Cottrell 1981]; Ba2+ (can replace Ca2+ but enzyme shows decreased activity) [Cottrell 1981]; Mg2+ (can replace Ca2+, decreased activity) [Cottrell 1981]; Sr2+ (can replace Ca2+, decreased activity) [Cottrell 1981]; Ca2+ (dependent) [Valentin 2000]; Ca2+ (required by sPLA2) [Burke 2009a]; Ca2+ (free Ca2+ is required for interaction between PLA2 and vesicles under catalytic conditions, Ca2+ addition for activation of PLA2 under initially noncatalytic conditions. Differences between enzymatic activity under initially catalytic and noncatalytic conditions, membrane binding under noncatalytic conditions must either cause PLA2 to adopt a less favorable conformation for enzymatic activity or prevent a Ca2+ ion (after Ca2+ addition) from entering the active site pocket) [Jackman 2010]
Activators (+) in Apis mellifera: Acylating agents (example: fatty acid imidazolides) [Cottrell 1981]; EDTA (in small quantities activating: one-tenth the Ca2+-concentration) [Cottrell 1981]
Inhibitors (-) in Apis mellifera: 1-hexadecyl-3-trifluoroethylglycero-sn-2-phosphomethanol (MJ33, competitive inhibitor) [Ghomashchi 1991]; manoalogue (synthetic analogue of the sea sponge-derived manoalide, time dependent irreversible loss of activity: modification of lysine residues) [Ghomashchi 1991]; omega-bromo-4-nitroacetophenone [Ghomashchi 1991]; EDTA [Cottrell 1981]; Maleic anhydride [Cottrell 1981]; AnMIP (a PLA2 inhibitor isolated from Atropoides nummifer plasma, inhibitor protein DNA and amino acid sequence determination and phylogenetic analysis, 22247-22301 Da, pI 4.1-4.7, trimeric structure, inhibitory profile, overview) [Quiros 2007]; (6Z,9Z,12Z,15Z)-1,1,1-trifluorohenicosa-6,9,12,15-tetraen-2-one [Ng 2017]; 7-hydroxy-2-oxo-N-[(4Z,7Z,10Z,13Z)-19,19,19-trifluoro-18-oxononadeca-4,7,10,13-tetraen-1-yl]-2H-chromene-3-carboxamide [Ng 2017]
IC50 in Apis mellifera: 0.0125 mM for 7-hydroxy-2-oxo-N-[(4Z,7Z,10Z,13Z)-19,19,19-trifluoro-18-oxononadeca-4,7,10,13-tetraen-1-yl]-2H-chromene-3-carboxamide (pH and temperature not specified in the publication) [Ng 2017]; 0.0165 mM for (6Z,9Z,12Z,15Z)-1,1,1-trifluorohenicosa-6,9,12,15-tetraen-2-one (pH and temperature not specified in the publication) [Ng 2017]
Specific activity in Apis mellifera: synthesis of fluorogenic substrate analogues for rapid determination of head group modification on cell signaling [Rose 2006]
Function in Apis mellifera: physiological function (adsorption of PLA2 to model membranes is not primarily driven by electrostatic interactions. Subsequent lipid desorption, which is linked to the bilayer-disrupting activity of PLA2, is significantly affected by membrane electrostatics. Specifically, a nonhydrolytic bilayer-disrupting activity of PLA2 targets anionic membranes, triggering a change in bilayer topology) [Jackman 2010]
Localisation in Apis mellifera: extracellular [Pande 2006, Quiros 2007]; extracellular (group IIi sPLA2) [Burke 2009a]; cytosol [Ng 2017]
Source tissue in Apis mellifera: venom [Ghomashchi 1991, Cottrell 1981, Valentin 2000, Rose 2006, Pande 2006, Quiros 2007, Jackman 2010, Madsen 2011, Ng 2017, Ye 2016]; venom (group IIi sPLA2) [Burke 2009a]; venom (group III PLA2) [Burke 2009c]
Subunits in Apis mellifera: monomer [Ghomashchi 1991]; dimer (dimerization occurs in concentrated aqueous solution, no data concerning MW) [Cottrell 1981]
pH optimum in Apis mellifera: 8 (substrate: 1,2-dihexanoyl-sn-glycero-3-phosphocholine, in 75% propanol and 25% water) [Cottrell 1981]; 7.4 (assay at) [Pande 2006]
Temperature optimum in Apis mellifera: 25 °C (assay at) [Pande 2006]
Thermal stability in Apis mellifera: 20 °C (lyophilized venom PLA2, extremely stable) [Cottrell 1981]
Storage in Apis mellifera: -20°C [Ghomashchi 1991]; 4°C, 10 mM Tris buffer, pH 7.7, 150 mM NaCl, 2 mM EDTA [Jackman 2010]
Crystal structure in Apis mellifera: in complex with L-1-O-octyl-2-heptylphosphonyl-sn-glycero-3-phosphoethanolamine [Madsen 2011]
Purification in Apis mellifera: dialysis, column chromatography [Cottrell 1981]; native enzyme from venom by gel filtration to homogeneity [Pande 2006]
Application in Apis mellifera: drug development (new pharmaceutical approaches against PLA2 activity can be designed to prevent either membrane adsorption or nonhydrolytic bilayer-disrupting activity, both of which are necessary for enzymatic activity, opening up a new set of specific functional targets for inhibitor design) [Jackman 2010]; medicine (bee venom-derived phospholipase A2 can be a promising treatment option for Parkinson's disease. It ameliorates motor dysfunction and modulates microglia activation in Parkinson's disease alpha-synuclein transgenic mice) [Ye 2016]; pharmacology (bee venom-derived phospholipase A2 can be a promising treatment option for Parkinson's disease. It ameliorates motor dysfunction and modulates microglia activation in Parkinson's disease alpha-synuclein transgenic mice) [Ye 2016]
Names used in Apis mellifera: PLA2 [Pande 2006, Quiros 2007, Burke 2009a]; the enzyme belongs to the group III PLA2s [Quiros 2007]; Ca2+-independent iPLA2 [Burke 2009a]; cytosolic cPLA2 [Burke 2009a]; secreted sPLA2 [Burke 2009a]; group III PLA2 [Burke 2009c]; phospholipase A2 [Burke 2009c, Ng 2017]; secretory phospholipase A2 [Jackman 2010, Madsen 2011]; sPLA2 [Jackman 2010, Madsen 2011]; A2-IIA [Madsen 2011]; bvPLA2 [Ye 2016]

Protein in Daboia russelii: isozymes DrK-aI, DrK-aII, DrK-bI, and DrK-bII [Tsai 2007]; studied in [Kamble 2009]; P59071 (Russell's viper) [Nirmal 2008]; Russell's viper [Saikia 2011]; subsp. russelii [Mukherjee 2014]; C0HK16 [Sharma 2016]
Natural substrates and products in Daboia russelii: phospholipids + H2O -> ? [Saikia 2011]
Substrates and products in Daboia russelii: determination of the cytolytic activity od sPLA2 using oleate-labelled, autoclaved Escherichia coli cells as substrate, overview [Kamble 2009]; acidic PLA2 non-inhibits the factor Xa in a non-enzymatic mechanism [Saikia 2011]; the enzyme does not show any proteolytic, ATPase and AchEase activity at a dose of 750 mM [Saikia 2011]; phosphatidylcholine + H2O -> ? (the enzyme shows preferential hydrolysis of phosphatidylcholine) [Saikia 2011]; 4-nitro-3-(octanoyloxy) benzoic acid + H2O -> ? [Mukherjee 2014]; phosphatidylcholine + H2O -> 1-acylglycerophosphocholine + fatty acid [Mukherjee 2014]; 1,2-diheptanoylthio-phosphatidylcholine + H2O -> ? [Sharma 2016]
Metals and ions in Daboia russelii: Ca2+ (activates) [Kamble 2009]
Inhibitors (-) in Daboia russelii: 3-[4'-(hydroxyimino-p-tolyl-methyl)-phenyl]-4-phenyl-sydnone (in vivo edema inducing activity, overview) [Kamble 2009]; 3-[4'-(hydroxyimino-p-tolyl-methyl)-phenyl]-sydnone (in vivo edema inducing activity, overview) [Kamble 2009]; 3-[4'-(hydroxyimino-phenyl-methyl)-phenyl]-4-phenyl-sydnone (in vivo edema inducing activity, overview) [Kamble 2009]; 3-[4'-(hydroxyimino-phenyl-methyl)-phenyl]-sydnone (in vivo edema inducing activity, overview) [Kamble 2009]; 3-[4-[hydroxyimino-(4'-n-butyl-phenyl)-methyl]-phenyl]-4-phenyl-sydnone (in vivo edema inducing activity, overview) [Kamble 2009]; 3-[4-[hydroxyimino-(4'-n-butyl-phenyl)-methyl]-phenyl]-sydnone (in vivo edema inducing activity, overview) [Kamble 2009]; 3-[4-[hydroxyimino-(4'-n-propyl-phenyl)-methyl]-phenyl]-4-phenylsydnone (in vivo edema inducing activity, overview) [Kamble 2009]; 3-[4-[hydroxyimino-(4'-n-propyl-phenyl)-methyl]-phenyl]-sydnone (in vivo edema inducing activity, overview) [Kamble 2009]; luffariellin B [Kamble 2009]; acalyphin (from Acalypha indica, shows interaction with the amino acids (Asp-49, Lys-69 and Gly-30) at the active site of PLA2) [Nirmal 2008]; aplysulphurin A (from Aplysilla sp., shows interaction with the amino acids at the active site of PLA2) [Nirmal 2008]; chlorogenic acid (from Achillea millefolium, shows interaction with the amino acids (Asp-49, Lys-69, Trp-31 and Trp-A31) at the active site of PLA2) [Nirmal 2008]; curcumin (from Curcuma longa, shows interaction with the amino acids (Asp-49 and Gly-30) at the active site of PLA2) [Nirmal 2008]; gracilin A (from Aplysilla sp., shows interaction with the amino acids (Asp-49, His-48, Trp-31 and Gly-30) at the active site of PLA2) [Nirmal 2008]; stigmasterol (from Achillea millefolium, shows interaction with the amino acids (His-48) at the active site of PLA2) [Nirmal 2008]; tectoridin (from Belamcanda chinensis, shows interaction with the amino acids (Asp-49 and Lys-69) at the active site of PLA2) [Nirmal 2008]; 4-bromophenacyl bromide [Saikia 2011]; AIPLAI (PLA2 inhibitor isolated from the methanol extract of Azadirachta indica) [Saikia 2011]; dithiothreitol [Saikia 2011]; EDTA [Saikia 2011]; factor Xa [Saikia 2011]; iodoacetamide [Saikia 2011]; N-alpha-p-tosyl-L-lysine chloromethyl ketone [Saikia 2011]; N-tosyl-L-phenylalanyl chloromethyl ketone [Saikia 2011]; phenylmethylsulfonyl fluoride [Saikia 2011]; p-bromophenacyl bromide (inhibits both the catalytic and anticoagulant activities. Inhibition of catalytic activity is approximately 6fold higher compared with inhibition of anticoagulant activity) [Mukherjee 2014]
Inhibitors (-) in Daboia russelii: 4-bromophenacyl bromide (alkylation with 4-bromophenacyl bromide leads to the complete loss of its enzymatic activity signifying the crucial role of histidine residue in catalysis) [Sharma 2016]
KM in Daboia russelii: 0.65 mM for phosphatidylcholine (pH 8.0, 37°C) [Saikia 2011]; 0.61 mM for phosphatidylcholine (pH 8.0, 37°C) [Mukherjee 2014]
Specific activity in Daboia russelii: crude enzyme has a specific activity of 0.00012 units/mg, after 7fold purification the enzyme has a specific activity of 0.00084 units/mg, at pH 8.0 and 37°C, one unit of activity is defined as the amount of protein which produces a decrease in 0.01 absorbance in 10 min at 740 nm [Saikia 2011]
Function in Daboia russelii: physiological function (the enzyme inhibits the blood coagulation cascade non-enzymatically by binding with coagulation factor Xa, even in the absence of phospholipids and Ca2+ and thus slows down the blood coagulation by partially inhibiting the prothrombin activation) [Saikia 2011]; physiological function (enzyme shows strong anticoagulant effect via thrombin inhibition with a Ki value of 380 nM as well as by binding to pro-coagulant phospholipids of plasma. In ex-vivo conditionsthe enzyme at 1.0 microM is non-hemolytic and non-cytotoxic to mammalian cells. It does not inhibit the collagen-induced aggregation of platelets. At a dose of 5 mg/kg, the enzyme is not lethal to mice after 48 h of injection) [Mukherjee 2014]; physiological function (the crude venom of Daboia r. russelii has prominent cytotoxic effect on HEK-293 and MCF-7 cells in a dose dependent manner. Phospholipase A2 enzyme from Indian viper (Daboia russelii russelii) venom targets both factor X and factor Xa for its anticoagulant activity) [Sharma 2016]
Localisation in Daboia russelii: extracellular [Tsai 2007]; extracellular (secretory PLA2) [Kamble 2009]
Source tissue in Daboia russelii: venom [Tsai 2007, Kamble 2009, Saikia 2011, Mukherjee 2014, Sharma 2016]
Post-translational modification in Daboia russelii: glycoprotein [Saikia 2011]
Subunits in Daboia russelii: homodimer (2 * 28500, SDS-PAGE) [Saikia 2011]; monomer (1* 13835, MALDI-TOF mass spectrometry, 1 * 14000, SDS-PAGE) [Mukherjee 2014]
Molecular weight in Daboia russelii: 28500 Da (2 * 28500, SDS-PAGE) [Saikia 2011]; 13840 Da (MALDI-TOF mass spectrometry) [Mukherjee 2014]; 14000 Da (PAGE) [Mukherjee 2014]; 13597 Da (electrospray ionization mass spectrometry) [Sharma 2016]
pH optimum in Daboia russelii: 7.5 (indirect hemolytic assay at) [Kamble 2009]; 8 (enzymatic assay at) [Kamble 2009]; 8-9 [Mukherjee 2014]
pH range in Daboia russelii: 8-8.5 [Saikia 2011]
Temperature optimum in Daboia russelii: 37 °C (assay at) [Kamble 2009]; 37-45 °C [Mukherjee 2014]
pH stability in Daboia russelii: 3 (stable at) [Sharma 2016]; 7 (stable at) [Sharma 2016]
Thermal stability in Daboia russelii: 72 °C (Tm value is 71.59°C) [Sharma 2016]
Storage in Daboia russelii: -20°C, five cycles of freezing-thawing do not affect the catalytic or anticoagulant activity [Mukherjee 2014]
Cloning in Daboia russelii: isozymes DrK-aI, DrK-aII, DrK-bI, and DrK-bII, DNA and amino acid sequence determination and analysis, phylogenetic analysis [Tsai 2007]
Purification in Daboia russelii: reverse phase C18-mu-Nova pack column chromatography, CM Sephadex C-50 gel filtration and DEAE Sephadex A-50 gel filtration [Saikia 2011]
Application in Daboia russelii: drug development (herbal compounds (acalyphin, chlorogenic acid, stigmasterol, curcumin and tectoridin) and marine compounds (gracilin A and aplysulphurin A) show favorable interactions with the amino acid residues at the active site of PLA2, thereby substantiating their proven efficacy as anti-inflammatory compounds and antidotes) [Nirmal 2008]
Names used in Daboia russelii: DrK-aI [Tsai 2007]; DrK-aII [Tsai 2007]; DrK-bI [Tsai 2007]; DrK-bII [Tsai 2007]; Pla [Tsai 2007]; secretory phospholipase A2 [Kamble 2009]; sPLA2 [Kamble 2009]; phospholipase A2 [Nirmal 2008]; PLA2 [Nirmal 2008]; acidic phospholipase A2 [Saikia 2011]; RVV acidic PLA2-I [Saikia 2011]; RVVA-PLA2-I [Saikia 2011]; Daboxin P [Sharma 2016]

References:
[Ghomashchi 1991] Ghomashchi, F.; Yu, B.Z.; Mihelich, E.D.; Jain, M.K.; Gelb, M.H. Kinetic characterization of phospholipase A2 modified by manoalogue (1991), Biochemistry, 30, 9559-9569.
[Cottrell 1981] Cottrell, R.C. Phospholipase A2 from bee venom (1981), Methods Enzymol., 71, 698-702.
[Valentin 2000] Valentin, E.; Lambeau, G. What can venom phospholipases A2 tell us about the functional diversity of mammalian secreted phospholipases A2? (2000), Biochimie, 82, 815-831.
[Ketelhut 2003] Ketelhut, D.F.; de Mello, M.H.; Veronese, E.L.; Esmeraldino, L.E.; Murakami, M.T.; Arni, R.K.; Giglio, J.R.; Cintra, A.C.; Sampaio, S.V. Isolation, characterization and biological activity of acidic phospholipase A2 isoforms from Bothrops jararacussu snake venom (2003), Biochimie, 85, 983-991.
[Bonfim 2001] Bonfim, V.L.; Toyama, M.H.; Novello, J.C.; Hyslop, S.; Oliveira, C.R.; Rodrigues-Simioni, L.; Marangoni, S. Isolation and enzymatic characterization of a basic phospholipase A2 from Bothrops jararacussu snake venom (2001), J. Protein Chem., 20, 239-245.
[Ward 2001] Ward, R.J.; de Oliveira, A.H.; Bortoleto, R.K.; Rosa, J.C.; Faca, V.M.; Greene, L.J. Refolding and purification of Bothropstoxin-I, a Lys49-phospholipase A2 homologue, expressed as inclusion bodies in Escherichia coli (2001), Protein Expr. Purif., 21, 134-140.
[Rose 2006] Rose, T.M.; Prestwich, G.D. Fluorogenic phospholipids as head group-selective reporters of phospholipase A activity (2006), ACS Chem. Biol., 1, 83-92.
[Murakami 2005] Murakami, M.T.; Gabdoulkhakov, A.; Genov, N.; Cintra, A.C.; Betzel, C.; Arni, R.K. Insights into metal ion binding in phospholipases A(2): ultra high-resolution crystal structures of an acidic phospholipase A(2) in the Ca(2+) free and bound states (2005), Biochimie, 88, 543-549.
[Cecchini 2004] Cecchini, A.L.; Soares, A.M.; Cecchini, R.; de Oliveira, A.H.C.; Ward, R.J.; Giglio, J.R.; Arantes, E.C. Effect of crotapotin on the biological activity of Asp49 and Lys49 phospholipases A2 from Bothrops snake venoms (2004), Comp. Biochem. Physiol. C, 138C, 429-436.
[Pande 2006] Pande, A.H.; Qin, S.; Nemec, K.N.; He, X.; Tatulian, S.A. Isoform-specific membrane insertion of secretory phospholipase A2 and functional implications (2006), Biochemistry, 45, 12436-12447.
[Tsai 2007] Tsai, I.; Tsai, H.; Wang, Y.; Tun-P, T.; Warrell, D.A. Venom phospholipases of Russells vipers from Myanmar and eastern India-Cloning, characterization and phylogeographic analysis (2007), Biochim. Biophys. Acta, 1774, 1020-1028.
[Quiros 2007] Quiros, S.; Alape-Giron, A.; Angulo, Y.; Lomonte, B. Isolation, characterization and molecular cloning of AnMIP, a new alpha-type phospholipase A2 myotoxin inhibitor from the plasma of the snake Atropoides nummifer (Viperidae: Crotalinae) (2007), Comp. Biochem. Physiol. B, 146, 60-68.
[Bonfim 2006] Bonfim, V.L.; Ponce-Soto, L.A.; Novello, J.C.; Marangoni, S. Cytotoxic action in myoblasts and myotubes (C2C12) and enzymatic characterization of a new phospholipase A2 isoform (Bj-V) from Bothrops jararacussu venom (2006), Protein Pept. Lett., 13, 707-713.
[Correa 2008] Correa, L.C.; Marchi-Salvador, D.P.; Cintra, A.C.; Sampaio, S.V.; Soares, A.M.; Fontes, M.R. Crystal structure of a myotoxic Asp49-phospholipase A2 with low catalytic activity: Insights into Ca2+-independent catalytic mechanism (2008), Biochim. Biophys. Acta, 1784, 591-599.
[Burke 2009a] Burke, J.E.; Dennis, E.A. Phospholipase A2 biochemistry (2009), Cardiovasc. Drugs Ther., 23, 49-59.
[Kamble 2009] Kamble, R.R.; Belgur, S.S.; Aladkatti, R.; Khazi, I.A. Synthesis and evaluation of benzophenone oximes derivatized with sydnone as inhibitors of secretory phospholipase A2 with anti-inflammatory activity (2009), Chem. Pharm. Bull., 57, 16-21.
[Souza 2008] Souza, A.D.; Rodrigues-Filho, E.; Souza, A.Q.; Pereira, J.O.; Calgarotto, A.K.; Maso, V.; Marangoni, S.; Da Silva, S.L. Koninginins, phospholipase A2 inhibitors from endophytic fungus Trichoderma koningii (2008), Toxicon, 51, 240-250.
[Nirmal 2008] Nirmal, N.; Praba, G.O.; Velmurugan, D. Modeling studies on phospholipase A2-inhibitor complexes (2008), Indian J. Biochem. Biophys., 45, 256-262.
[Burke 2009c] Burke, J.; Dennis, E. Phospholipase A2 structure/function, mechanism, and signaling (2009), J. Lipid Res., 50 Suppl, S237-S242.
[Jackman 2010] Jackman, J.A.; Cho, N.J.; Duran, R.S.; Frank, C.W. Interfacial binding dynamics of bee venom phospholipase A2 investigated by dynamic light scattering and quartz crystal microbalance (2010), Langmuir, 26, 4103-4112.
[Madsen 2011] Madsen, J.J.; Linderoth, L.; Subramanian, A.K.; Andresen, T.L.; Peters, G.H. Secretory phospholipase A2 activity toward diverse substrates (2011), J. Phys. Chem. B, 115, 6853-6861.
[de Alvarenga 2011] de Alvarenga, E.S.; Silva, S.A.; Barosa, L.C.; Demuner, A.J.; Parreira, A.G.; Ribeiro, R.I.; Marcussi, S.; Ferreira, J.M.; Resende, R.R.; Granjeiro, P.A.; Silva, J.A.; Soares, A.M.; Marangoni, S.; Da Silva, S.L. Synthesis and evaluation of sesquiterpene lactone inhibitors of phospholipase A2 from Bothrops jararacussu (2011), Toxicon, 57, 100-108.
[Saikia 2011] Saikia, D.; Thakur, R.; Mukherjee, A. An acidic phospholipase A2 (RVVA-PLA2-I) purified from Daboia russelli venom exerts its anticoagulant activity by enzymatic hydrolysis of plasma phospholipids and by non-enzymatic inhibition of factor Xa in a phospholipids/Ca2+ independent manner (2011), Toxicon, 57, 841-850.
[Mukherjee 2014] Mukherjee, A.K. A major phospholipase A2 from Daboia russelii russelii venom shows potent anticoagulant action via thrombin inhibition and binding with plasma phospholipids (2014), Biochimie, 99, 153-161.
[Ng 2017] Ng, C.Y.; Kwok, T.X.; Tan, F.C.; Low, C.M.; Lam, Y. Fluorogenic probes to monitor cytosolic phospholipase A2 activity (2017), Chem. Commun. (Camb.), 53, 1813-1816 .
[Ye 2016] Ye, M.; Chung, H.S.; Lee, C.; Hyun Song, J.; Shim, I.; Kim, Y.S.; Bae, H. Bee venom phospholipase A2 ameliorates motor dysfunction and modulates microglia activation in Parkinsons disease alpha-synuclein transgenic mice (2016), Exp. Mol. Med., 48, e244 .
[Sharma 2016] Sharma, M.; Iyer, J.K.; Shih, N.; Majumder, M.; Mattaparthi, V.S.; Mukhopadhyay, R.; Doley, R. Daboxin P, a major phospholipase A2 enzyme from the Indian Daboia russelii russelii venom targets factor X and factor Xa for its anticoagulant activity (2016), PLoS ONE, 11, e0153770 .